A compound

[Properties]
  Formula: C16H16O2(C5H8)n

[Reactions]
  this compound + H+ + NADH <=> Menaquinol + NAD+ (R02964, EC 1.6.5.2)
  this compound + Hydrogen <=> Menaquinol (R02965, EC 1.12.5.1)
  1,4-Dihydroxy-6-naphthoate <=> this compound (R08596)
  2 Nitric oxide + Menaquinol <=> Nitrous oxide + this compound + H2O (R09445, EC 1.7.5.2)
  2 Menaquinol + Oxygen + n H+ <=> 2 this compound + 2 H2O + n H+ (R09492, EC 7.1.1.5)
  Dimethyl sulfide + this compound + H2O <=> Dimethyl sulfoxide + Menaquinol (R09501, EC 1.8.5.3)
  2,3-Epoxymenaquinone + Dithiothreitol <=> this compound + Oxidized dithiothreitol + H2O (R09992, EC 1.17.4.4)
  Thiosulfate + Menaquinol <=> Sulfite + Hydrogen sulfide + this compound (R10149, EC 1.8.5.5)
  2 S-Adenosyl-L-methionine + this compound + Reduced flavodoxin <=> S-Adenosyl-L-homocysteine + L-Methionine + 5'-Deoxyadenosine + 8-Methylmenaquinone + Oxidized flavodoxin (R12238, EC 2.1.1.350)

[Pathways]
  Ubiquinone and other terpenoid-quinone biosynthesis (map00130)
  Metabolic pathways (map01100)
  Biosynthesis of secondary metabolites (map01110)
  Biosynthesis of cofactors (map01240)
  Two-component system (map02020)
  Vitamin digestion and absorption (map04977)

[Modules]
  Cytochrome aa3-600 menaquinol oxidase (M00416)

[Classification]
  Compounds with biological roles > Vitamins and cofactors > Vitamins > Fat-soluble vitamins
  Lipids > PR  Prenol lipids > PR02 Quinones and hydroquinones > PR0201 Ubiquinones
  Lipids > PR  Prenol lipids > PR02 Quinones and hydroquinones > PR0203 Vitamin K

This compound is Menaquinone.
KEGG compound C00828
Also called: Vitamin K2

[Comment]
  Menatetrenone (n=3)

[Cross-references]
  CAS: 11032-49-8 1182-68-9
  PubChem: 4086
  ChEBI: 16374
  J-GLOBAL: J10.613E
